trans-2-octadecenoyl-CoA (Homo sapiens): relations recorded in Recon X
These relations were computed from reaction records, so a cited paper may support only one of the underlying steps.

trans-2-octadecenoyl-CoA is produced from (9E)-octadec-9-enoylcarnitine; 3-hydroxyoctadecanoyl-CoA [PMID 10479480]; coenzyme A(4-) [PMID 15292367]; elaidate [PMID 15292367]; stearoyl-CoA(4-) [PMID 10479480, 14967823].
trans-2-octadecenoyl-CoA is used to produce (9E)-octadec-9-enoylcarnitine; 3-hydroxyoctadecanoyl-CoA [PMID 10479480]; ATP(4-) [PMID 15292367]; acetyl-CoA(4-); coenzyme A(4-) [PMID 15292367]; elaidate [PMID 15292367]; octanoyl-CoA(4-); stearoyl-CoA(4-) [PMID 10479480, 12482854].
trans-2-octadecenoyl-CoA reacts with (R)-carnitine; Diphosphate [PMID 15292367]; FAD; adenosine 5'-monophosphate [PMID 15292367]; coenzyme A(4-).